# Ulotaront
KEGG drug group DG03247

Members:
- D12474  Ulotaront (USAN/INN)
- D12475  Ulotaront hydrochloride (JAN/USAN)
